# Cyp2e1 (cytochrome P450, family 2, subfamily e, polypeptide 1)

Organism: Rattus norvegicus
Source: PhosphoSitePlus regulatory sites

Modified sites with a known effect (1):
- S129 phosphorylation: WKDVRRFsLSILRDW | domain p450 | function: molecular association, regulation | protein binding: HSP70 (induced) | PMID 12191992

Protein type: EC 1.14.13.n7; Endoplasmic reticulum; Lipid Metabolism - arachidonic acid; Lipid Metabolism - linoleic acid; Mitochondrial; Oxidoreductase; Xenobiotic Metabolism - drug metabolism - cytochrome P450; Xenobiotic Metabolism - metabolism by cytochrome P450
UniProt: P05182
